Monoterpenes
Homo sapiens, Comparative Toxicogenomics Database, MeSH D039821

Effects on cell and tissue processes:
- [di-n-hexyl phthalate affects terpenoid metabolic process] which results in decreased abundance of Monoterpenes, in Bone and Bones, Cell Line, Tumor (PMID 33043605)
